Reaction: 2 oxidized [2Fe-2S]-[ferredoxin] (MNXM1089881) + 2-methoxy-6-(all-trans-hexaprenyl)benzene-1,4-diol (MNXM5473) + H2O (WATER) = 2 reduced [2Fe-2S]-[ferredoxin] (MNXM1089882) + 2-methoxy-6-(all-trans-hexaprenyl)phenol (MNXM1369477) + O2 (MNXM735438)
Not balanced or not checked.

The same reaction in each source database:
- Rhea: 2-methoxy-6-(all-trans-hexaprenyl)phenol + 2 reduced [2Fe-2S]-[ferredoxin] + O2 + 2 H(+) = 2-methoxy-6-(all-trans-hexaprenyl)benzene-1,4-diol + 2 oxidized [2Fe-2S]-[ferredoxin] + H2O

Names: 2-methoxy-6-polyprenylphenol 4-hydroxylase
EC numbers: 1.14.15.46 (2-methoxy-6-polyprenylphenol 4-hydroxylase)
Source identifiers: Rhea 81279
MetaNetX MNXR203329
